sep00562 in Staphylococcus epidermidis ATCC 12228
Subsystem of Genome-scale metabolic model of Staphylococcus epidermidis ATCC 12228 (BioModels MODEL2012220002), a genome-scale metabolic model of Staphylococcus epidermidis ATCC 12228. It holds 2 reactions and 3 genes.

1. Myo-inositol 1-phosphatase (MI1PP), EC 3.1.3.25
   H2O + 1D-myo-Inositol 1-phosphate -> Myo-Inositol + Phosphate  (cytosol)
   Genes: NP_764360.1 or NP_765439.1
   Rhea 27670, 27671; KEGG R01185; MetaNetX MNXR101570, MNXR3542

2. Triose-phosphate isomerase (TPI), EC 5.3.1.1
   Dihydroxyacetone phosphate <-> Glyceraldehyde 3-phosphate  (cytosol)
   Genes: NP_764114.1
   Rhea 18585, 18586; KEGG R01015; MetaNetX MNXR104918, MNXR51088

Genes: NP_764360.1, NP_765439.1, NP_764114.1